Biotransformation rule bt0268: 1-MethylcarboxylCoA -> 1-MethylenecarboxylCoA (EAWAG-BBD)

Aerobic Likelihood: Unlikely
EAWAG-BBD Reaction(s):
- Pivalyl-CoA (CC(C)(C)C(=O)SCCNC(=O)CCNC(=O)C(O)C(C)(C)COP(O)(=O)OP(O)(=O)OCC1OC(C(O)C1OP(O)(O)=O)n1cnc2c(N)ncnc12) => 3-Methylbutyryl-CoA (CC(C)CC(=O)SCCNC(=O)CCNC(=O)C(O)C(C)(C)COP(O)(=O)OP(O)(=O)OCC1OC(C(O)C1OP(O)(O)=O)n1cnc2c(N)ncnc12); catalysed by pivalyl-CoA mutase (EC 5.4.99.-); reference: Zerbe, K., & Harder, J. (2004). personal communication.
Comments:
Carbon chain rearrangement; the 2 carbon can have H, methyl or carboxylate substituents. Based on methylmalonyl-CoA mutase EC 5.4.99.2 and isobutyryl-CoA mutase EC 5.4.99.13 (see Figure 1 of Ratnatilleke et al., 1999). CoA ligation to the terminal carboxyl group occurs prior to the reaction but is bypassed in this rule for simplification.
Similarities:
bt0312: 1-MethylenecarboxylCoA --> 1-MethylcarboxylCoA
Enzymes whose known reactions match this rule in silico (enviLink): pivalyl-CoA mutase (EC 5.4.99.-); isobutyryl-CoA mutase (EC 5.4.99.13); 2-hydroxyisobutanoyl-CoA mutase (EC 5.4.99.64).